Organism: Homo sapiens
Type: transporter
EC: 7.2.2.8
Location: Isoform 5:Endoplasmic reticulum
General function: Involved in ATP binding
Specific function: May supply copper to copper-requiring proteins within the secretory pathway, when localized in the trans-Golgi network. Under conditions of elevated extracellular copper, it relocalized to the plasma membrane where it functions in the efflux of copper from cells.
Domains: Hydrolase (PF00702), E1-E2_ATPase (PF00122), HMA (PF00403)

## Pathways
Mineral absorption (map04978)

## Associated metabolites
Copper; Ondansetron; Adenosine triphosphate; ADP; Phosphate; Water; Cisplatin (PMID 18998134, 19075668)

## Gene Ontology
Biological process: response to zinc ion; lung alveolus development; locomotory behavior; blood vessel development; ATP biosynthetic process; in utero embryonic development; dopamine metabolic process; serotonin metabolic process; cerebellar Purkinje cell differentiation; cellular copper ion homeostasis; blood vessel remodeling; cartilage development; collagen fibril organization; copper ion import; dendrite morphogenesis; detoxification of copper ion; elastic fiber assembly; elastin biosynthetic process; epinephrine metabolic process; hair follicle morphogenesis; mitochondrion organization; negative regulation of metalloenzyme activity; neuron projection morphogenesis; norepinephrine biosynthetic process; norepinephrine metabolic process; peptidyl-lysine modification; pigmentation; positive regulation of metalloenzyme activity; positive regulation of oxidoreductase activity; pyramidal neuron development; regulation of gene expression; regulation of oxidative phosphorylation; release of cytochrome c from mitochondria; removal of superoxide radicals; response to iron(III) ion; skin development; T-helper cell differentiation; tryptophan metabolic process; tyrosine metabolic process
Cellular component: integral to membrane; cytosol; endoplasmic reticulum; perinuclear region of cytoplasm; neuronal cell body; secretory granule; neuron projection; basolateral plasma membrane; trans-Golgi network; brush border membrane; late endosome; trans-Golgi network transport vesicle
Component: cell part; membrane; membrane part; intrinsic to membrane; integral to membrane
Function: ion binding; cation binding; metal ion binding; binding; catalytic activity; hydrolase activity; transition metal ion binding; nucleoside binding; purine nucleoside binding; adenyl nucleotide binding; adenyl ribonucleotide binding; atp binding; transporter activity; hydrolase activity, acting on acid anhydrides; copper ion binding; transmembrane transporter activity; substrate-specific transmembrane transporter activity; ion transmembrane transporter activity; cation transmembrane transporter activity; inorganic cation transmembrane transporter activity; atpase activity, coupled to transmembrane movement of ions; atpase activity, coupled to transmembrane movement of ions, phosphorylative mechanism; hydrolase activity, acting on acid anhydrides, catalyzing transmembrane movement of substances; di-, tri-valent inorganic cation transmembrane transporter activity; metal ion transmembrane transporter activity; copper ion transmembrane transporter activity; copper-transporting atpase activity; copper-exporting atpase activity
Molecular function: ATP binding; copper-exporting ATPase activity; superoxide dismutase copper chaperone activity
Process: metabolic process; nitrogen compound metabolic process; cellular nitrogen compound metabolic process; nucleobase, nucleoside, nucleotide and nucleic acid metabolic process; nucleobase, nucleoside and nucleotide metabolic process; nucleoside phosphate metabolic process; nucleotide metabolic process; purine nucleotide metabolic process; purine nucleotide biosynthetic process; purine nucleoside triphosphate biosynthetic process; purine ribonucleoside triphosphate biosynthetic process; establishment of localization; transport; ion transport; cation transport; metal ion transport; transition metal ion transport; atp biosynthetic process; copper ion transport

## References
PMID 15772651, PMID 11214319, PMID 8490659, PMID 7607665, PMID 9693104, PMID 10079814, PMID 7490081, PMID 8490646, PMID 8490647, PMID 9467005, PMID 10970802, PMID 9147644, PMID 10484781, PMID 9437429, PMID 10079817, PMID 7977350, PMID 8981948, PMID 9246006, PMID 10401004, PMID 10319589, PMID 11431706, PMID 11241493, PMID 11350187, PMID 15981243

Protein: Copper-transporting ATPase 1 (gene ATP7A, UniProt Q04656, HMDBP02641, locus Xq21.1); also called Copper pump 1, Menkes disease-associated protein